Decreased, Maturation Inducing Steroid Surge by Granulosa cells
Key event 1988, AOP-Wiki

Level of organisation: Tissue
Upstream events: Decreased, Androgen and Progestin
Downstream events: Impaired, Oocyte maturation and ovulation

Part of:
- Estrogen Receptor Alpha Agonism leads to Impaired Reproduction (AOP 445, as key event)